Compound: Nebramine
KEGG compound C21259
Also called: 3'-Deoxyneamine

## Properties
  Formula: C12H26N4O5
  Exact mass: 306.1903
  Mol weight: 306.36

## Reactions
  4'-Oxonebramine + NADPH + H+ <=> Nebramine + NADP+ (R11277, EC 1.1.1.-)
  UDP-kanosamine + Nebramine <=> UDP + Tobramycin (R11278, EC 2.4.1.-)

## Pathways
  Neomycin, kanamycin and gentamicin biosynthesis (map00524)
  Biosynthesis of secondary metabolites (map01110)

## Cross-references
  PubChem: 315661358
